Ortholog: 2-oxopropyl-CoM reductase (carboxylating)
KEGG ortholog K22364
Symbol: xecC
EC: 1.8.1.5

Functional classification:
- KEGG Orthology (KO) > Not Included in Pathway or Brite > Unclassified: metabolism > Enzymes with EC numbers
- Enzymes > 1. Oxidoreductases > 1.8  Acting on a sulfur group of donors > 1.8.1  With NAD+ or NADP+ as acceptor > 1.8.1.5  2-oxopropyl-CoM reductase (carboxylating)

Cross-references:
- COG: COG1249
- GO: 0050628

References:
- Swaving J et al. Complementation of Xanthobacter Py2 mutants defective in epoxyalkane degradation, and expression and nucleotide sequence of the complementing DNA fragment. Microbiology 141 ( Pt 2):477-84 (1995) PMID:7704278
- Ensign SA and Allen JR. Aliphatic epoxide carboxylation. Annu Rev Biochem 72:55-76 (2003) doi:10.1146/annurev.biochem.72.121801.161820
